APL3 (SGD:S000000133)
GO-CAM causal activity model. Organism: Saccharomyces cerevisiae S288C.

Annotated activities:
- APL3 acts in intracellular protein transport [curator inference: PMID 10564262]
- APL3 has no recorded molecular function [no data found: GO_REF:0000015]
Other statements:
- APL3 (located in cellular bud neck) [high throughput direct assay: PMID 26928762]
- APL3 (part of AP-2 adaptor complex) [mutant phenotype: PMID 10564262]